Baclofen
Homo sapiens, Comparative Toxicogenomics Database, MeSH D001418

Baclofen results in decreased secretion of protein:
- TNF (PMID 20201957)

Interactions in context:
- ABCC4 protein results in increased transport of Baclofen (PMID 17939016)
- Baclofen promotes the reaction [Isoproterenol results in increased activity of CFTR protein] (PMID 15151902)
- Baclofen affects the reaction [MAOB gene mutant form results in decreased susceptibility to Amphetamine] (PMID 16983645)

Effects on cell and tissue processes:
- Baclofen results in decreased cell chemotaxis, in Leukocytes, Mononuclear (PMID 20201957)
- calphostin C inhibits the reaction [Baclofen results in decreased cell chemotaxis], in Leukocytes, Mononuclear (PMID 20201957)
- Go 6976 inhibits the reaction [Baclofen results in decreased cell chemotaxis], in Leukocytes, Mononuclear (PMID 20201957)
